RHEA:60136: a 5-methyl-2'-deoxycytidine in DNA + L-ascorbate + O2 = a (8S,9R)-5-glyceryl-2'-deoxycytidine in DNA + glyoxylate + CO2

Participants:
- a 5-methyl-2'-deoxycytidine in DNA: GENERIC:11370; reactive part 5-methyl dCMP residue (CHEBI:85454)
- L-ascorbate: CHEBI:38290; formula C6H7O6, charge -1; SMILES O=C1O[C@H]([C@@H](O)CO)C([O-])=C1O
- O2 [dioxygen]: CHEBI:15379; formula O2, charge 0; SMILES O=O
- a (8S,9R)-5-glyceryl-2'-deoxycytidine in DNA: GENERIC:15516; reactive part (8S,9R)-5-glyceryldeoxycytidine 5'-phosphate residue (CHEBI:143614)
- glyoxylate: CHEBI:36655; formula C2HO3, charge -1; SMILES O=CC(=O)[O-]
- CO2 [carbon dioxide]: CHEBI:16526; formula CO2, charge 0; SMILES O=C=O
Reaction SMILES (left to right): *O[C@H]1C[C@H](N2C=C(C)C(N)=NC2=O)O[C@@H]1COP(*)(=O)[O-].[H][C@]1([C@@H](O)CO)OC(=O)C(O)=C1[O-].O=O>>*O[C@H]1C[C@H](N2C=C(C[C@@H](O)[C@@H](O)CO)C(N)=NC2=O)O[C@@H]1COP(*)(=O)[O-].[H]C(=O)C(=O)[O-].O=C=O
Status: approved, chemically balanced.
Gene Ontology function: GO:0120204 methylcytosine to 5-glyceryl-methylcytosine dioxygenase activity

Enzymes curated in Swiss-Prot (1 proteins, 1 organisms):
- Chlamydomonas reinhardtii (Chlamydomonas smithii): CMD1, 5-methylcytosine-modifying enzyme 1 (A0A2K3D5Z7; physiological direction left-to-right; experimental; PMID:31043749, PMID:33531488)

Literature: PMID:31043749
